MNXR118659: reaction in the MetaNetX namespace

Reaction: a [co-chaperone]-[scaffold protein-(2Fe-2S)] complex + an [L-cysteine desulfurase] = a [cysteine desulfurase]-[scaffold protein-(2Fe-2S)] complex + an [Fe-S cluster biosynthesis co-chaperone]
Not balanced or not checked.

The same reaction in each source database:
- MetaCyc RXN-14388: a [cysteine desulfurase]-[scaffold protein-(2Fe-2S)] complex + an [Fe-S cluster biosynthesis co-chaperone] => a [co-chaperone]-[scaffold protein-(2Fe-2S)] complex + an [L-cysteine desulfurase]
